L-histidine(out) + n H(+)(out) = L-histidine(in) + n H(+)(in)
Rhea reaction RHEA:76379

Left side:
- L-histidine [L-histidine zwitterion] (outside): CHEBI:57595; formula C6H9N3O2, charge 0; SMILES [NH3+][C@@H](Cc1c[nH]cn1)C(=O)[O-]
- n x H(+) [hydron] (outside): CHEBI:15378; formula H, charge 1; SMILES [H+]
Right side:
- L-histidine [L-histidine zwitterion] (inside): CHEBI:57595; formula C6H9N3O2, charge 0; SMILES [NH3+][C@@H](Cc1c[nH]cn1)C(=O)[O-]
- n x H(+) [hydron] (inside): CHEBI:15378; formula H, charge 1; SMILES [H+]
Reaction SMILES (left to right): [NH3+][C@@H](CC1=CNC=N1)C(=O)[O-].[H+].[H+].[H+].[H+].[H+]>>[NH3+][C@@H](CC1=CNC=N1)C(=O)[O-].[H+].[H+].[H+].[H+].[H+]
Status: approved, transport across a membrane, chemically balanced.
General form of 1 reaction(s):
- L-histidine(out) + H(+)(out) = L-histidine(in) + H(+)(in) (RHEA:37047)

Enzymes curated in Swiss-Prot (10 proteins, 7 organisms):
- Homo sapiens (Human): SLC15A3, Solute carrier family 15 member 3 (Q8IY34; physiological direction left-to-right; experimental; PMID:31254495); SLC15A4, Solute carrier family 15 member 4 (Q8N697; physiological direction left-to-right; experimental; PMID:16289537, PMID:25238095, PMID:29224352)
- Mus musculus (Mouse): Slc15a3, Solute carrier family 15 member 3 (Q8BPX9; physiological direction left-to-right; by similarity); Slc15a4, Solute carrier family 15 member 4 (Q91W98; physiological direction left-to-right; experimental; PMID:21277849, PMID:27845049, PMID:29784761)
- Pseudomonas putida (strain ATCC 47054 / DSM 6125 / CFBP 8728 / NCIMB 11950 / KT2440): hutT, L-histidine transporter HutT (Q88CZ8; physiological direction left-to-right; experimental; PMID:34245008)
- Rattus norvegicus (Rat): Slc15a4, Solute carrier family 15 member 4 (O09014; physiological direction left-to-right; experimental; PMID:9092568); Slc15a3, Solute carrier family 15 member 3 (Q924V4; physiological direction left-to-right; experimental; PMID:11336635)
- Bos taurus (Bovine): SLC15A4, Solute carrier family 15 member 4 (A6QQL0; physiological direction left-to-right; by similarity)
- Pseudomonas fluorescens (strain SBW25): hutT, L-histidine transporter HutT (C3K810; physiological direction left-to-right; by similarity)
- Xenopus laevis (African clawed frog): slc15a4, Solute carrier family 15 member 4 (Q68F72; physiological direction left-to-right; by similarity)

Literature: PMID:9092568, PMID:16289537, PMID:25238095, PMID:29224352, PMID:31254495
